Folate biosynthesis

Source: MetaCrop pathway diagram (crop plants)
Compartment: cytosol

Processes:
1. ATP + tetrahydrofolate + formate <=> ADP + P + 10-formyltetrahydrofolate
   catalysed by: formate--tetrahydrofolate ligase (EC 6.3.4.3)
2. 10-formyltetrahydrofolate <=> 5,10-methenyltetrahydrofolate
   catalysed by: methenyltetrahydrofolate cyclohydrolase (EC 3.5.4.9)
3. NADPH + 5,10-methenyltetrahydrofolate <=> NADP+ + 5,10-methylenetetrahydrofolate
   catalysed by: methylenetetrahydrofolate dehydrogenase (NADP(+)) (EC 1.5.1.5)
4. NADH + 5,10-methylenetetrahydrofolate => NAD+ + 5-methyltetrahydrofolate
   catalysed by: methylenetetrahydrofolate reductase [NAD(P)H] (EC 1.5.1.20)
